Elcatonin (JP18/INN)
KEGG drug D03287
Also called: Adevirock (TN)

[Properties]
  Formula: C148H244N42O47
  Exact mass: 3361.7994
  Mol weight: 3363.77

[Efficacy]
  Antiresorptive, Regulator (calcium)

[Targets]
  CALCR

[Pathways of the targets]
  Neuroactive ligand-receptor interaction (hsa04080)
  Osteoclast differentiation (hsa04380)

[Class]
  Musculo-skeletal system agent
  DG03232  Osteoporosis agent

[Classification]
  Anatomical Therapeutic Chemical (ATC) classification > H SYSTEMIC HORMONAL PREPARATIONS, EXCL. SEX HORMONES AND INSULINS > H05 CALCIUM HOMEOSTASIS > H05B ANTI-PARATHYROID AGENTS > H05BA Calcitonin preparations > H05BA04 Elcatonin
  Therapeutic category of drugs in Japan > 3  Agents affecting metabolism > 39  Other agents affecting metabolism > 399  Miscellaneous > 3999  Others
  Drug groups > Musculo-skeletal system agent > DG03232  Osteoporosis agent
  Drug classes > Musculo-skeletal system agent > DG03232  Osteoporosis agent
  Target-based classification of drugs > G Protein-coupled receptors > Secretin receptor family > Calcitonin > CALCR
  Drugs listed in the Japanese Pharmacopoeia > Chemicals

[Comment]
  calcitonin analog
  Therapeutic category: 3999
  ATC code: H05BA04
  Product: D03287<JP>

[Cross-references]
  CAS: 60731-46-6
  PubChem: 17397438
  NIKKAJI: J254.128I
